Caption: Schematic diagrams representing the main hypotheses for the evolution of metabolic pathways. In the retrograde hypothesis (a), metabolic pathways are supposed to originate with sequential gene duplications starting from gene catalyzing the last step of current pathways. Depletion of the compounds present in the primordial soup may have originated a selection pressure leading to the survival and reproduction of the primordial cells able to produce the depleted compounds; this process could have then been repeated sequentially, in a backward direction, until the establishment of contemporary pathways. In Granick's hypothesis (b), pathways would have been assembled in a forward direction, from simple precursors to more complex products. Under this model, the older genes across evolutionary timescale would be represented by those catalyzing the earlier steps in contemporary pathways. In our diagram, the decoration and alkylating steps are examples of reactions adding complexity to the initial precursor and to the pathway intermediates. In the patchwork hypothesis (c), ancestral genes encoding promiscuous enzymes could have expanded the metabolic capabilities of primordial cells through gene duplication and subsequent divergence. A possible fate for an event of gene duplication is subfunctionalization (c), in which the catalytic activities of the ancestral gene are divided among the paralogs. In our example, following divergence of the duplicated genes, one of the ancestral reactions is taken on by one of the paralogs. In the shell hypothesis (d), evolution of metabolism can be traced back to the consecutive additions of distinct metabolic pathways. The core central pathway (reductive TCA, fatty acids biosynthesis), i.e., shell A, predated the addition of nitrogen metabolism in shell B; sulphur and cofactor metabolism were later added as shell C. As more pathways are added, the inner shells remain nested in the network as remnants of the earliest metabolisms. Abbreviations: E1, enzyme 1; E2, enzyme 2.
Paper: The evolution of metabolism: How to test evolutionary hypotheses at the genomic level. Federico Scossa, et al. Comput Struct Biotechnol J. 2020;18:482-500. PMC7063335, F1
Pathway figure: Schematic diagrams representing the main hypotheses for the evolution of metabolic pathways
